# RKM3

Organism: Saccharomyces cerevisiae
Source: iPTMnet
Note: the organism is that of the substrates

Substrates (methylation sites) (2):
- RPL42A (60S ribosomal protein eL42 RPL42A): K40 (UniProt); PMID 18957409
- RPL42B (60S ribosomal protein eL42 RPL42B): K40 (UniProt); PMID 18957409
